Curated chemical-gene interactions, Comparative Toxicogenomics Database
Organism: Mus musculus

Interactions in context:
- the compound results in increased cleavage of and results in increased activity of CASP2 protein (PMID 9343396)
- benzoylcarbonyl-aspartyl-glutamyl-valyl-aspartyl-fluoromethyl ketone inhibits the reaction [the compound results in increased cleavage of SP1 protein] (PMID 9343396)
- benzyloxycarbonyl-valyl-alanyl-aspartic acid analog inhibits the reaction [the compound results in increased cleavage of SP1 protein] (PMID 9343396)
- the compound results in increased cleavage of and results in decreased activity of SP1 protein (PMID 9343396)
- Ethylmaleimide inhibits the reaction [the compound results in increased cleavage of SP1 protein] (PMID 9343396)
- Iodoacetamide inhibits the reaction [the compound results in increased cleavage of SP1 protein] (PMID 9343396)
- tyrosyl-valyl-alanyl-aspartal analog inhibits the reaction [the compound results in increased cleavage of SP1 protein] (PMID 9343396)

Effects on cell and tissue processes:
- the compound results in increased apoptotic DNA fragmentation, in T-Lymphocytes, Cell Line, Tumor (PMID 9343396)
- the compound results in increased apoptotic process, in T-Lymphocytes, Cell Line, Tumor (PMID 9343396)
- the compound results in decreased cell population proliferation, in T-Lymphocytes, Cell Line, Tumor (PMID 9343396)
- 1,2-dilauroylphosphatidylcholine promotes the reaction [the compound promotes the reaction [[ASCL1 protein co-treated with POU3F2 protein co-treated with NEUROG2 protein] results in increased neurogenesis]], in Embryonic Structures, Fibroblasts, Cells, Cultured (PMID 24459144)
- the compound promotes the reaction [[ASCL1 protein co-treated with POU3F2 protein co-treated with NEUROG2 protein] results in increased neurogenesis], in Embryonic Structures, Fibroblasts, Cells, Cultured (PMID 24459144)
- Tretinoin promotes the reaction [1,2-dilauroylphosphatidylcholine promotes the reaction [the compound promotes the reaction [[ASCL1 protein co-treated with POU3F2 protein co-treated with NEUROG2 protein] results in increased neurogenesis]]], in Embryonic Structures, Fibroblasts, Cells, Cultured (PMID 24459144)
- Tretinoin promotes the reaction [the compound promotes the reaction [[ASCL1 protein co-treated with POU3F2 protein co-treated with NEUROG2 protein] results in increased neurogenesis]], in Embryonic Structures, Fibroblasts, Cells, Cultured (PMID 24459144)
- the compound results in increased positive regulation of retinoic acid receptor signaling pathway, in Embryo, Mammalian, Fibroblasts, Cell Line (PMID 26820057)

Compound: CD 437 (MeSH C099555)
